Causal activity model. Organism: Mus musculus.

1. activity of Atf7 [genetic interaction: PMID 17699753]
   part of: in utero embryonic development [PMID 17699753]; hepatocyte apoptotic process [PMID 17699753]; hematopoietic progenitor cell differentiation [PMID 17699753]; p38MAPK cascade [PMID 17699753]; heart development [PMID 17699753]; liver development [PMID 17699753]

2. activity of Atf2 [genetic interaction: PMID 17699753]
   part of: in utero embryonic development [PMID 17699753]; hepatocyte apoptotic process [PMID 17699753]; hematopoietic progenitor cell differentiation [PMID 17699753]; p38MAPK cascade [PMID 17699753]; heart development [PMID 17699753]; liver development [PMID 17699753]

3. activity of Atf2 [mutant phenotype: PMID 21533046]
   occurs in: neuron [PMID 21533046]
   part of: motor neuron apoptotic process (part of brainstem development; part of hypoglossal nucleus development; part of abducens nucleus development; part of facial nucleus development) [PMID 21533046]; gene expression (part of JNK cascade; part of p38MAPK cascade; input Mapk8; input Mapk14; input Nefh; input Nefm; input Jun) [PMID 21533046]; vacuole organization [PMID 21533046]; lipid metabolic process [PMID 21533046]; neurofilament cytoskeleton organization [PMID 21533046]
   ATF2 is expressed in newly-born somatic and visceral motoneurons of the brainstem

4. chromatin binding, enabled by Atf2 [mutant phenotype: PMID 17699753]
   input: Jun [PMID 17699753]; Atf3 [PMID 17699753]; Ccnd1 [PMID 17699753]
   part of: in utero embryonic development [PMID 17699753]

5. activity of Reg1 [mutant phenotype: PMID 16405968]
   part of: type B pancreatic cell differentiation (part of pancreas regeneration) [PMID 16405968]; positive regulation of protein phosphorylation (input Atf2; input Rb1) [PMID 16405968]; phosphatidylinositol 3-kinase/protein kinase B signal transduction (part of pancreas regeneration; part of positive regulation of protein phosphorylation (input Atf2; input Rb1)) [PMID 16405968]
   is causally upstream of or within, positive effect (+) step 6 (gene expression) [mutant phenotype: PMID 16405968]

6. gene expression
   input: Ccnd1 [PMID 16405968]

7. activity of Atf2 [mutant phenotype: PMID 17189429]
   part of: intrinsic apoptotic signaling pathway in response to hypoxia (part of apoptotic process) [PMID 17189429]; detection of cell density (part of apoptotic process) [PMID 17189429]; cellular response to anisomycin (part of apoptotic process) [PMID 17189429]; gene expression (part of cellular response to hypoxia (part of apoptotic process))

8. activity of Atf2 [mutant phenotype: PMID 18638549]
   occurs in: tibia [PMID 18638549]
   part of: mRNA transcription by RNA polymerase II (part of gene expression (input Rb1; input Rbl1); input Rb1) [PMID 18638549]; gene expression (part of growth plate cartilage chondrocyte differentiation; input Col10a1) [PMID 18638549]; gene expression (part of growth plate cartilage chondrocyte proliferation (part of regulation of cell cycle checkpoint); input Mki67) [PMID 18638549]

9. protein phosphorylation
   input: Mapk8 [PMID 21533046]; Mapk14 [PMID 21533046]
   part of: JNK cascade [PMID 21533046]; p38MAPK cascade [PMID 21533046]

10. activity of Atf2 [mutant phenotype: PMID 18802055]
   occurs in: macrophage [PMID 18802055]
   part of: positive regulation of transcription by RNA polymerase II (part of cellular response to virus; part of JNK cascade (part of cellular response to virus); part of MAPK cascade (part of cellular response to virus); input Il23a) [PMID 18802055]; cellular response to virus [PMID 18802055]
   ATF-2 or SMAD-3, but not IRF-3, short-hairpin RNA reduced p19 promoter activity and protein expression in RAW264.7 cells responding to TMEV The results confirm that TMEV challenge and poly(I:C)/loxoribine stimulation triggered significant intracellular phosphorylation of IRF-3 and SMAD-3 and stimulated ATF-2 phosphorylation, as measured by digital intensity of immunoblots compared with unstimulated controls

11. activity of Smad3 [mutant phenotype: PMID 18802055]
   occurs in: macrophage [PMID 18802055]
   part of: positive regulation of transcription by RNA polymerase II (part of cellular response to virus; part of JNK cascade (part of cellular response to virus); part of MAPK cascade (part of cellular response to virus); input Il23a) [PMID 18802055]; cellular response to virus [PMID 18802055]
   ATF-2 or SMAD-3, but not IRF-3, short-hairpin RNA reduced p19 promoter activity and protein expression in RAW264.7 cells responding to TMEV The results confirm that TMEV challenge and poly(I:C)/loxoribine stimulation triggered significant intracellular phosphorylation of IRF-3 and SMAD-3 and stimulated ATF-2 phosphorylation, as measured by digital intensity of immunoblots compared with unstimulated controls

12. promoter-specific chromatin binding, enabled by Smad3 [direct assay: PMID 18802055]
   input: Il23a [PMID 18802055]
   occurs in: macrophage [PMID 18802055]
   part of: cellular response to virus [PMID 18802055]
   Chromosomal DNA immunoprecipitation assays revealed that SMAD-3 and ATF-2 bind to the endogenous p19 promoter in RAW264.7 cells and SJL/J SPM following challenge with TMEV

13. promoter-specific chromatin binding, enabled by Atf2 [direct assay: PMID 18802055]
   input: Il23a [PMID 18802055]
   occurs in: macrophage [PMID 18802055]
   part of: cellular response to virus [PMID 18802055]
   Chromosomal DNA immunoprecipitation assays revealed that SMAD-3 and ATF-2 bind to the endogenous p19 promoter in RAW264.7 cells and SJL/J SPM following challenge with TMEV

14. activity of Tgfb1 [direct assay, mutant phenotype: PMID 18802055]
   occurs in: macrophage [PMID 18802055]
   part of: cellular response to virus [PMID 18802055]; gene expression (part of cellular response to virus; input Il23a) [PMID 18802055]
   RAW264.7 cells, bone marrow-derived (BMM) and splenic macrophages (SPM) from SJL/J mice

15. promoter-specific chromatin binding, enabled by Irf3 [direct assay: PMID 18802055]
   input: Il23a [PMID 18802055]
   occurs in: macrophage [PMID 18802055]
   part of: cellular response to virus [PMID 18802055]

16. activity of Atf2 [mutant phenotype: PMID 19948881]
   part of: white fat cell differentiation [PMID 19948881]; BMP signaling pathway (part of gene expression (input Pparg)) [PMID 19948881]; p38MAPK cascade (part of gene expression (input Pparg)) [PMID 19948881]

17. activity of Sqstm1 [mutant phenotype: PMID 32385399]
   part of: brown fat cell proliferation (part of energy homeostasis; part of temperature homeostasis) [PMID 32385399]; protein phosphorylation (part of protein import into nucleus (input Atf2); input Atf2) [PMID 32385399]
   is causally upstream of or within step 18 (cAMP response element binding) [mutant phenotype: PMID 32385399]

18. cAMP response element binding
   is causally upstream of or within step 37 (DNA-binding transcription activator activity, RNA polymerase II-specific) [mutant phenotype: PMID 32385399]

19. activity of Atf2 [mutant phenotype: PMID 16223777]
   occurs in: bone marrow [PMID 16223777]
   part of: NK T cell differentiation [PMID 16223777]

20. activity of Atf2 [mutant phenotype: PMID 17699753]
   occurs in: fibroblast [PMID 17699753]
   part of: cellular response to oxidative stress (part of in utero embryonic development) [PMID 17699753]

21. RNA polymerase II cis-regulatory region sequence-specific DNA binding, enabled by Atf2 [direct assay: PMID 16405968]
   part of: positive regulation of protein phosphorylation (input Atf2; input Rb1) [PMID 16405968]; positive regulation of transcription by RNA polymerase II (part of gene expression) [PMID 16405968]

22. activity of Nfkb1 [mutant phenotype: PMID 18802055]
   occurs in: macrophage [PMID 18802055]
   part of: positive regulation of transcription by RNA polymerase II (part of cellular response to virus; part of JNK cascade (part of cellular response to virus); part of MAPK cascade (part of cellular response to virus); input Il23a) [PMID 18802055]

23. activity of Tlr3 [genetic interaction: PMID 18802055]
   occurs in: macrophage [PMID 18802055]
   part of: positive regulation of transcription by RNA polymerase II (part of cellular response to virus; part of JNK cascade (part of cellular response to virus); part of MAPK cascade (part of cellular response to virus); input Il23a) [PMID 18802055]

24. activity of Tlr7 [genetic interaction: PMID 18802055]
   occurs in: macrophage [PMID 18802055]
   part of: positive regulation of transcription by RNA polymerase II (part of cellular response to virus; part of JNK cascade (part of cellular response to virus); part of MAPK cascade (part of cellular response to virus); input Il23a) [PMID 18802055]

25. activity of Irf3 [direct assay: PMID 18802055]
   occurs in: macrophage [PMID 18802055]
   part of: cellular response to virus [PMID 18802055]
   The results confirm that TMEV challenge and poly(I:C)/loxoribine stimulation triggered significant intracellular phosphorylation of IRF-3 and SMAD-3 and stimulated ATF-2 phosphorylation, as measured by digital intensity of immunoblots compared with unstimulated controls

26. activity of Atf2 [mutant phenotype: PMID 17267404]
   occurs in: fibroblast [PMID 17267404]
   part of: positive regulation of transcription by RNA polymerase II [PMID 17267404]
   MEFs deficient in ATF2 or ATF4

27. activity of Atf4 [mutant phenotype: PMID 17267404]
   occurs in: fibroblast [PMID 17267404]
   part of: positive regulation of transcription by RNA polymerase II [PMID 17267404]
   MEFs deficient in ATF2 or ATF4

28. activity of Atf2 [mutant phenotype, sequence orthology: PMID 17267404]
   is causally upstream of or within, positive effect (+) step 29 (positive regulation of transcription by RNA polymerase II) [sequence orthology: PMID 17267404]; cellular response to leucine starvation [mutant phenotype: PMID 21533046]
   ChIP analysis using an antibody that specifically recognize ATF2 phosphorylated on threonine 71 revealed that the phosphorylation of ATF2 was detectable 30 min after removal of leucine from the medium and reached a maximum level of phosphorylation within 2 h.

29. positive regulation of transcription by RNA polymerase II
   input: Ddit3 [PMID 17267404]
   Results demonstrate that the phosphorylation of ATF2 on threonine 71 precedes the induction of CHOP transcription.

30. activity of Atf2 [mutant phenotype: PMID 21203491]
   occurs in: melanocyte of skin [PMID 21203491]
   part of: gene expression (input Mitf; input Sox10) [PMID 21203491]

31. activity of Mapk14 [mutant phenotype: PMID 19948881]
   part of: response to dietary excess (part of response to insulin) [PMID 19948881]
   is causally upstream of or within, positive effect (+) tumor necrosis factor production [mutant phenotype: PMID 19948881]

32. activity of Atf2 [mutant phenotype: PMID 19584270]
   occurs in: epithelial cell [PMID 19584270]
   part of: gene expression (part of cellular response to anisomycin; input Foxp3) [PMID 19584270]

33. activity of Rb1 [mutant phenotype: PMID 18638549]
   occurs in: chondrocyte [PMID 18638549]
   part of: apoptotic process [PMID 18638549]

34. activity of Atf2 [mutant phenotype: PMID 18638549]
   occurs in: chondrocyte [PMID 18638549]
   part of: regulation of cell cycle checkpoint [PMID 18638549]

35. protein binding, enabled by Sqstm1 [physical interaction: PMID 32385399]
   part of: protein import into nucleus (input Atf2) [PMID 32385399]
   is causally upstream of or within step 37 (DNA-binding transcription activator activity, RNA polymerase II-specific) [direct assay, mutant phenotype: PMID 32385399]

36. protein binding, enabled by Atf2 [physical interaction: PMID 32385399]
   part of: protein import into nucleus (input Atf2) [PMID 32385399]
   is causally upstream of or within step 37 (DNA-binding transcription activator activity, RNA polymerase II-specific) [direct assay, mutant phenotype: PMID 32385399]

37. DNA-binding transcription activator activity, RNA polymerase II-specific
   input: Ucp1 [PMID 32385399]; Ppargc1a [PMID 32385399]
   part of: brown fat cell proliferation (part of energy homeostasis; part of temperature homeostasis) [PMID 32385399]; protein import into nucleus (input Atf2) [PMID 32385399]

38. protein binding, enabled by Atf2 [physical interaction: PMID 9748258]
   part of: positive regulation of transcription by RNA polymerase II [PMID 9748258]

39. protein binding, enabled by Utf1 [physical interaction: PMID 9748258]
   part of: positive regulation of transcription by RNA polymerase II [PMID 9748258]

40. promoter-specific chromatin binding, enabled by Atf4 [direct assay, sequence orthology: PMID 17267404]
   part of: cellular response to leucine starvation [PMID 17267404]
   Human and mouse Ddit3

41. leucine zipper domain binding, enabled by Atf2 [physical interaction: PMID 11231009]
   is causally upstream of or within step 42 (Atf2 protein heterodimerization activity) [physical interaction: PMID 11231009]

42. protein heterodimerization activity, enabled by Atf2 [physical interaction: PMID 11231009]
   is causally upstream of or within step 51 (Atf2 cAMP response element binding) [direct assay: PMID 11231009]

43. protein homodimerization activity, enabled by Jdp2 [physical interaction: PMID 11231009]
   is causally upstream of or within step 46 (Jdp2 cAMP response element binding) [direct assay: PMID 11231009]

44. leucine zipper domain binding, enabled by Jdp2 [physical interaction: PMID 11231009]
   is causally upstream of or within step 45 (Jdp2 protein heterodimerization activity) [physical interaction: PMID 11231009]

45. protein heterodimerization activity, enabled by Jdp2 [physical interaction: PMID 11231009]
   is causally upstream of or within step 46 (Jdp2 cAMP response element binding) [direct assay: PMID 11231009]

46. cAMP response element binding, enabled by Jdp2 [direct assay: PMID 11231009]

47. activity of Atf2 [direct assay: PMID 11231009]
   is causally upstream of or within, positive effect (+) step 49 (regulation of transcription by RNA polymerase II) [direct assay: PMID 11231009]

48. activity of Jdp2 [direct assay: PMID 11231009]
   is causally upstream of or within, negative effect (-) step 49 (regulation of transcription by RNA polymerase II) [direct assay: PMID 11231009]

49. regulation of transcription by RNA polymerase II
   expression of JDP2 suppressed the ability of ATF-2 to activate the CRE/tk-CAT reporter gene ATF-2 by itself activated the tran- scription of the CRE/tk-CAT reporter gene

50. protein homodimerization activity, enabled by Atf2 [physical interaction: PMID 11231009]
   is causally upstream of or within step 51 (Atf2 cAMP response element binding) [direct assay: PMID 11231009]

51. cAMP response element binding, enabled by Atf2 [direct assay: PMID 11231009]

52. activity of Junb [mutant phenotype: PMID 21203491]
   part of: gene expression (input Sox10) [PMID 21203491]

53. activity of Creb5 [genetic interaction, mutant phenotype: PMID 19948881]
   part of: white fat cell differentiation [PMID 19948881]

54. activity of Atf2 [genetic interaction: PMID 19948881]
   part of: white fat cell differentiation [PMID 19948881]

55. activity of Atf2 [direct assay: PMID 19584270]
   part of: positive regulation of transcription by RNA polymerase II (part of cellular response to anisomycin) [PMID 19584270]

56. activity of Jun [direct assay: PMID 19584270]
   part of: positive regulation of transcription by RNA polymerase II (part of cellular response to anisomycin) [PMID 19584270]

57. activity of Rb1 [direct assay: PMID 18638549]
   part of: cellular response to insulin stimulus (part of chondrocyte differentiation) [PMID 18638549]

58. protein binding, enabled by Atf2 [physical interaction: PMID 2138707]
   is causally upstream of or within step 62 (cAMP response element binding) [direct assay, mutant phenotype: PMID 2138707]

59. protein binding, enabled by Jun [physical interaction: PMID 2138707]
   is causally upstream of or within RNA polymerase II transcription regulatory region sequence-specific DNA binding [direct assay: PMID 2138707]

60. protein binding, enabled by Fos [physical interaction: PMID 2138707]
   is causally upstream of or within RNA polymerase II transcription regulatory region sequence-specific DNA binding [direct assay: PMID 2138707]

61. protein binding, enabled by Jun [physical interaction: PMID 2138707]
   is causally upstream of or within step 62 (cAMP response element binding) [direct assay, mutant phenotype: PMID 2138707]

62. cAMP response element binding
   gel retardation with wild type and truncated proteins

63. TBP-class protein binding, enabled by Utf1 [physical interaction: PMID 9748258]

64. promoter-specific chromatin binding, enabled by Atf2 [sequence orthology: PMID 17267404]

65. protein homodimerization activity, enabled by Atf2 [physical interaction: PMID 2138707]
Other statements:
- Atf2 (part of CCAAT-binding factor complex) [sequence orthology: PMID 8703044]
- Cebpz (part of CCAAT-binding factor complex) [sequence orthology: PMID 8703044]

Gene products: Atf2, Atf3, Atf4, Atf7, Ccnd1, Cebpz, Col10a1, Creb5, Ddit3, Fos, Foxp3, Il23a, Irf3, Jdp2, Jun, Junb, Mapk14, Mapk8, Mitf, Mki67, Nefh, Nefm, Nfkb1, Pparg, Ppargc1a, Rb1, Rbl1, Reg1, Smad3, Sox10, Sqstm1, Tgfb1, Tlr3, Tlr7, Ucp1, Utf1

Model: Atf2 mouse